Cul1: innate immunity interactions
Curated in InnateDB. Organism: Mus musculus.

- CAND1 interacts with Cul1 (physical association). anti tag coimmunoprecipitation, embryonic kidney cell line, PMID 17439941; tandem affinity purification, embryonic kidney cell line, PMID 12684064
- Complex of 3 interactors (physical association). anti tag coimmunoprecipitation, fibroblast, embryonic fibroblast cell line, PMID 16880526
- Complex of 3 interactors (physical association). anti tag coimmunoprecipitation, kidney cell line, PMID 10097128
- Cul1 interacts with Cand2 (physical association). coimmunoprecipitation, skeletal muscle myoblast, myoblast, PMID 17242400; affinity chromatography technology, PMID 17242400
- Cul1 interacts with Cul7 (physical association). anti tag coimmunoprecipitation, fibroblast, embryonic fibroblast cell line, PMID 16880526; affinity chromatography technology, PMID 16880526
- Cul1 interacts with Fbxw2 (physical association). anti tag coimmunoprecipitation, kidney cell line, PMID 10585767; affinity chromatography technology, PMID 11735228; affinity chromatography technology, PMID 10585767
- Cul1 interacts with Fbxw8 (physical association). coimmunoprecipitation, stem cell, embryonic stem cell, PMID 16880526; affinity chromatography technology, PMID 16880526
- Cul1 interacts with Rbx1 (physical association). anti tag coimmunoprecipitation, fibroblast, embryonic fibroblast cell line, PMID 16880526; affinity chromatography technology, PMID 12417738; affinity chromatography technology, PMID 16880526
- Cul1 physically associates with Cul1 (physical association). anti tag coimmunoprecipitation, embryonic kidney cell line, PMID 17254749
- Eed interacts with Cul1 (physical association). coimmunoprecipitation, stem cell, embryo, PMID 24457600; affinity chromatography technology, PMID 24457600
- HSPA4 interacts with Cul1 (physical association). tandem affinity purification, embryonic kidney cell line, PMID 12684064
- Myog interacts with Cul1 (physical association). pull down, skeletal muscle myoblast, myoblast, PMID 17242400; affinity chromatography technology, PMID 17242400
- RBX1 interacts with Cul1 (physical association). tandem affinity purification, embryonic kidney cell line, PMID 12684064
- SKP1 interacts with Cul1 (physical association). tandem affinity purification, embryonic kidney cell line, PMID 12684064
- Skp1a interacts with Cul1 (physical association). anti tag coimmunoprecipitation, fibroblast, embryonic fibroblast cell line, PMID 16880526; coimmunoprecipitation, kidney, PMID 9663463; affinity chromatography technology, PMID 17242400; affinity chromatography technology, PMID 17290223; affinity chromatography technology, PMID 12417738; affinity chromatography technology, PMID 16880526